# Cardiolipin synthase (CRD1, YDL142C, UniProt Q07560); also called CLS (part 7 of 13)

Organism: Saccharomyces cerevisiae S288C

## Metabolites
CL(12:0/16:1(11Z)/20:0/20:1(13Z)); CL(12:0/16:1(11Z)/20:0/22:0); CL(12:0/16:1(11Z)/20:0/22:1(11Z)); CL(12:0/16:1(11Z)/20:0/22:1(9Z)); CL(12:0/16:1(11Z)/20:0/24:0); CL(12:0/16:1(11Z)/20:0/24:1(11Z)); CL(12:0/16:1(11Z)/20:0/24:1(9Z)); CL(12:0/16:1(11Z)/20:1(11Z)/20:1(11Z)); CL(12:0/16:1(11Z)/20:1(11Z)/20:1(13Z)); CL(12:0/16:1(11Z)/20:1(11Z)/22:0); CL(12:0/16:1(11Z)/20:1(11Z)/22:1(11Z)); CL(12:0/16:1(11Z)/20:1(11Z)/22:1(9Z)); CL(12:0/16:1(11Z)/20:1(11Z)/24:0); CL(12:0/16:1(11Z)/20:1(11Z)/24:1(11Z)); CL(12:0/16:1(11Z)/20:1(11Z)/24:1(9Z)); CL(12:0/16:1(11Z)/20:1(13Z)/20:1(11Z)); CL(12:0/16:1(11Z)/20:1(13Z)/20:1(13Z)); CL(12:0/16:1(11Z)/20:1(13Z)/22:0); CL(12:0/16:1(11Z)/20:1(13Z)/22:1(11Z)); CL(12:0/16:1(11Z)/20:1(13Z)/22:1(9Z)); CL(12:0/16:1(11Z)/20:1(13Z)/24:0); CL(12:0/16:1(11Z)/20:1(13Z)/24:1(11Z)); CL(12:0/16:1(11Z)/20:1(13Z)/24:1(9Z)); CL(12:0/16:1(11Z)/22:0/22:0); CL(12:0/16:1(11Z)/22:0/22:1(11Z)); CL(12:0/16:1(11Z)/22:0/22:1(9Z)); CL(12:0/16:1(11Z)/22:1(11Z)/22:1(11Z)); CL(12:0/16:1(11Z)/22:1(11Z)/22:1(9Z)); CL(12:0/16:1(11Z)/22:1(9Z)/22:1(11Z)); CL(12:0/16:1(11Z)/22:1(9Z)/22:1(9Z)); CL(12:0/16:1(9Z)/16:1(11Z)/16:1(11Z)); CL(12:0/16:1(9Z)/16:1(11Z)/16:1(9Z)); CL(12:0/16:1(9Z)/16:1(11Z)/18:0); CL(12:0/16:1(9Z)/16:1(11Z)/18:1(11Z)); CL(12:0/16:1(9Z)/16:1(11Z)/18:1(9Z)); CL(12:0/16:1(9Z)/16:1(11Z)/20:0); CL(12:0/16:1(9Z)/16:1(11Z)/20:1(11Z)); CL(12:0/16:1(9Z)/16:1(11Z)/20:1(13Z)); CL(12:0/16:1(9Z)/16:1(11Z)/22:0); CL(12:0/16:1(9Z)/16:1(11Z)/22:1(11Z)); CL(12:0/16:1(9Z)/16:1(11Z)/22:1(9Z)); CL(12:0/16:1(9Z)/16:1(11Z)/24:0); CL(12:0/16:1(9Z)/16:1(11Z)/24:1(11Z)); CL(12:0/16:1(9Z)/16:1(11Z)/24:1(9Z)); CL(12:0/16:1(9Z)/16:1(11Z)/26:0); CL(12:0/16:1(9Z)/16:1(11Z)/26:1(11Z)); CL(12:0/16:1(9Z)/16:1(11Z)/26:1(9Z)); CL(12:0/16:1(9Z)/16:1(11Z)/28:0); CL(12:0/16:1(9Z)/16:1(11Z)/28:1(11Z)); CL(12:0/16:1(9Z)/16:1(11Z)/28:1(9Z)); CL(12:0/16:1(9Z)/16:1(9Z)/16:1(11Z)); CL(12:0/16:1(9Z)/16:1(9Z)/16:1(9Z)); CL(12:0/16:1(9Z)/16:1(9Z)/18:0); CL(12:0/16:1(9Z)/16:1(9Z)/18:1(11Z)); CL(12:0/16:1(9Z)/16:1(9Z)/18:1(9Z)); CL(12:0/16:1(9Z)/16:1(9Z)/20:0); CL(12:0/16:1(9Z)/16:1(9Z)/20:1(11Z)); CL(12:0/16:1(9Z)/16:1(9Z)/20:1(13Z)); CL(12:0/16:1(9Z)/16:1(9Z)/22:0); CL(12:0/16:1(9Z)/16:1(9Z)/22:1(11Z)); CL(12:0/16:1(9Z)/16:1(9Z)/22:1(9Z)); CL(12:0/16:1(9Z)/16:1(9Z)/24:0); CL(12:0/16:1(9Z)/16:1(9Z)/24:1(11Z)); CL(12:0/16:1(9Z)/16:1(9Z)/24:1(9Z)); CL(12:0/16:1(9Z)/16:1(9Z)/26:0); CL(12:0/16:1(9Z)/16:1(9Z)/26:1(11Z)); CL(12:0/16:1(9Z)/16:1(9Z)/26:1(9Z)); CL(12:0/16:1(9Z)/16:1(9Z)/28:0); CL(12:0/16:1(9Z)/16:1(9Z)/28:1(11Z)); CL(12:0/16:1(9Z)/16:1(9Z)/28:1(9Z)); CL(12:0/16:1(9Z)/18:0/18:0); CL(12:0/16:1(9Z)/18:0/18:1(11Z)); CL(12:0/16:1(9Z)/18:0/18:1(9Z)); CL(12:0/16:1(9Z)/18:0/20:0); CL(12:0/16:1(9Z)/18:0/20:1(11Z)); CL(12:0/16:1(9Z)/18:0/20:1(13Z)); CL(12:0/16:1(9Z)/18:0/22:0); CL(12:0/16:1(9Z)/18:0/22:1(11Z)); CL(12:0/16:1(9Z)/18:0/22:1(9Z)); CL(12:0/16:1(9Z)/18:0/24:0); CL(12:0/16:1(9Z)/18:0/24:1(11Z)); CL(12:0/16:1(9Z)/18:0/24:1(9Z)); CL(12:0/16:1(9Z)/18:0/26:0); CL(12:0/16:1(9Z)/18:0/26:1(11Z)); CL(12:0/16:1(9Z)/18:0/26:1(9Z)); CL(12:0/16:1(9Z)/18:1(11Z)/18:1(11Z)); CL(12:0/16:1(9Z)/18:1(11Z)/18:1(9Z)); CL(12:0/16:1(9Z)/18:1(11Z)/20:0); CL(12:0/16:1(9Z)/18:1(11Z)/20:1(11Z)); CL(12:0/16:1(9Z)/18:1(11Z)/20:1(13Z)); CL(12:0/16:1(9Z)/18:1(11Z)/22:0); CL(12:0/16:1(9Z)/18:1(11Z)/22:1(11Z)); CL(12:0/16:1(9Z)/18:1(11Z)/22:1(9Z)); CL(12:0/16:1(9Z)/18:1(11Z)/24:0); CL(12:0/16:1(9Z)/18:1(11Z)/24:1(11Z)); CL(12:0/16:1(9Z)/18:1(11Z)/24:1(9Z)); CL(12:0/16:1(9Z)/18:1(11Z)/26:0); CL(12:0/16:1(9Z)/18:1(11Z)/26:1(11Z)); CL(12:0/16:1(9Z)/18:1(11Z)/26:1(9Z)); CL(12:0/16:1(9Z)/18:1(9Z)/18:1(11Z)); CL(12:0/16:1(9Z)/18:1(9Z)/18:1(9Z)); CL(12:0/16:1(9Z)/18:1(9Z)/20:0); CL(12:0/16:1(9Z)/18:1(9Z)/20:1(11Z)); CL(12:0/16:1(9Z)/18:1(9Z)/20:1(13Z)); CL(12:0/16:1(9Z)/18:1(9Z)/22:0); CL(12:0/16:1(9Z)/18:1(9Z)/22:1(11Z)); CL(12:0/16:1(9Z)/18:1(9Z)/22:1(9Z)); CL(12:0/16:1(9Z)/18:1(9Z)/24:0); CL(12:0/16:1(9Z)/18:1(9Z)/24:1(11Z)); CL(12:0/16:1(9Z)/18:1(9Z)/24:1(9Z)); CL(12:0/16:1(9Z)/18:1(9Z)/26:0); CL(12:0/16:1(9Z)/18:1(9Z)/26:1(11Z)); CL(12:0/16:1(9Z)/18:1(9Z)/26:1(9Z)); CL(12:0/16:1(9Z)/20:0/20:0); CL(12:0/16:1(9Z)/20:0/20:1(11Z)); CL(12:0/16:1(9Z)/20:0/20:1(13Z)); CL(12:0/16:1(9Z)/20:0/22:0); CL(12:0/16:1(9Z)/20:0/22:1(11Z)); CL(12:0/16:1(9Z)/20:0/22:1(9Z)); CL(12:0/16:1(9Z)/20:0/24:0); CL(12:0/16:1(9Z)/20:0/24:1(11Z)); CL(12:0/16:1(9Z)/20:0/24:1(9Z)); CL(12:0/16:1(9Z)/20:1(11Z)/20:1(11Z)); CL(12:0/16:1(9Z)/20:1(11Z)/20:1(13Z)); CL(12:0/16:1(9Z)/20:1(11Z)/22:0); CL(12:0/16:1(9Z)/20:1(11Z)/22:1(11Z)); CL(12:0/16:1(9Z)/20:1(11Z)/22:1(9Z)); CL(12:0/16:1(9Z)/20:1(11Z)/24:0); CL(12:0/16:1(9Z)/20:1(11Z)/24:1(11Z)); CL(12:0/16:1(9Z)/20:1(11Z)/24:1(9Z)); CL(12:0/16:1(9Z)/20:1(13Z)/20:1(11Z)); CL(12:0/16:1(9Z)/20:1(13Z)/20:1(13Z)); CL(12:0/16:1(9Z)/20:1(13Z)/22:0); CL(12:0/16:1(9Z)/20:1(13Z)/22:1(11Z)); CL(12:0/16:1(9Z)/20:1(13Z)/22:1(9Z)); CL(12:0/16:1(9Z)/20:1(13Z)/24:0); CL(12:0/16:1(9Z)/20:1(13Z)/24:1(11Z)); CL(12:0/16:1(9Z)/20:1(13Z)/24:1(9Z)); CL(12:0/16:1(9Z)/22:0/22:0); CL(12:0/16:1(9Z)/22:0/22:1(11Z)); CL(12:0/16:1(9Z)/22:0/22:1(9Z)); CL(12:0/16:1(9Z)/22:1(11Z)/22:1(11Z)); CL(12:0/16:1(9Z)/22:1(11Z)/22:1(9Z)); CL(12:0/16:1(9Z)/22:1(9Z)/22:1(11Z)); CL(12:0/16:1(9Z)/22:1(9Z)/22:1(9Z)); CL(12:0/18:0/12:0/18:0); CL(12:0/18:0/18:0/18:0); CL(12:0/18:0/18:0/18:1(11Z)); CL(12:0/18:0/18:0/18:1(9Z)); CL(12:0/18:0/18:0/20:0); CL(12:0/18:0/18:0/20:1(11Z)); CL(12:0/18:0/18:0/20:1(13Z)); CL(12:0/18:0/18:0/22:0); CL(12:0/18:0/18:0/22:1(11Z)); CL(12:0/18:0/18:0/22:1(9Z)); CL(12:0/18:0/18:0/24:0); CL(12:0/18:0/18:0/24:1(11Z)); CL(12:0/18:0/18:0/24:1(9Z)); CL(12:0/18:0/18:1(11Z)/18:1(11Z)); CL(12:0/18:0/18:1(11Z)/18:1(9Z)); CL(12:0/18:0/18:1(11Z)/20:0); CL(12:0/18:0/18:1(11Z)/20:1(11Z)); CL(12:0/18:0/18:1(11Z)/20:1(13Z)); CL(12:0/18:0/18:1(11Z)/22:0); CL(12:0/18:0/18:1(11Z)/22:1(11Z)); CL(12:0/18:0/18:1(11Z)/22:1(9Z)); CL(12:0/18:0/18:1(11Z)/24:0); CL(12:0/18:0/18:1(11Z)/24:1(11Z)); CL(12:0/18:0/18:1(11Z)/24:1(9Z)); CL(12:0/18:0/18:1(9Z)/18:1(11Z)); CL(12:0/18:0/18:1(9Z)/18:1(9Z)); CL(12:0/18:0/18:1(9Z)/20:0); CL(12:0/18:0/18:1(9Z)/20:1(11Z)); CL(12:0/18:0/18:1(9Z)/20:1(13Z)); CL(12:0/18:0/18:1(9Z)/22:0); CL(12:0/18:0/18:1(9Z)/22:1(11Z)); CL(12:0/18:0/18:1(9Z)/22:1(9Z)); CL(12:0/18:0/18:1(9Z)/24:0); CL(12:0/18:0/18:1(9Z)/24:1(11Z)); CL(12:0/18:0/18:1(9Z)/24:1(9Z)); CL(12:0/18:0/20:0/20:0); CL(12:0/18:0/20:0/20:1(11Z)); CL(12:0/18:0/20:0/20:1(13Z)); CL(12:0/18:0/20:0/22:0); CL(12:0/18:0/20:0/22:1(11Z)); CL(12:0/18:0/20:0/22:1(9Z)); CL(12:0/18:0/20:1(11Z)/20:1(11Z)); CL(12:0/18:0/20:1(11Z)/20:1(13Z)); CL(12:0/18:0/20:1(11Z)/22:0); CL(12:0/18:0/20:1(11Z)/22:1(11Z)); CL(12:0/18:0/20:1(11Z)/22:1(9Z)); CL(12:0/18:0/20:1(13Z)/20:1(11Z)); CL(12:0/18:0/20:1(13Z)/20:1(13Z)); CL(12:0/18:0/20:1(13Z)/22:0); CL(12:0/18:0/20:1(13Z)/22:1(11Z)); CL(12:0/18:0/20:1(13Z)/22:1(9Z)); CL(12:0/18:1(11Z)/12:0/18:1(11Z)); CL(12:0/18:1(11Z)/12:0/18:1(9Z)); CL(12:0/18:1(11Z)/18:1(11Z)/18:1(11Z)); CL(12:0/18:1(11Z)/18:1(11Z)/18:1(9Z)); CL(12:0/18:1(11Z)/18:1(11Z)/20:0); CL(12:0/18:1(11Z)/18:1(11Z)/20:1(11Z)); CL(12:0/18:1(11Z)/18:1(11Z)/20:1(13Z)); CL(12:0/18:1(11Z)/18:1(11Z)/22:0); CL(12:0/18:1(11Z)/18:1(11Z)/22:1(11Z)); CL(12:0/18:1(11Z)/18:1(11Z)/22:1(9Z)); CL(12:0/18:1(11Z)/18:1(11Z)/24:0); CL(12:0/18:1(11Z)/18:1(11Z)/24:1(11Z)); CL(12:0/18:1(11Z)/18:1(11Z)/24:1(9Z)); CL(12:0/18:1(11Z)/18:1(9Z)/18:1(11Z)); CL(12:0/18:1(11Z)/18:1(9Z)/18:1(9Z)); CL(12:0/18:1(11Z)/18:1(9Z)/20:0); CL(12:0/18:1(11Z)/18:1(9Z)/20:1(11Z)); CL(12:0/18:1(11Z)/18:1(9Z)/20:1(13Z)); CL(12:0/18:1(11Z)/18:1(9Z)/22:0); CL(12:0/18:1(11Z)/18:1(9Z)/22:1(11Z)); CL(12:0/18:1(11Z)/18:1(9Z)/22:1(9Z)); CL(12:0/18:1(11Z)/18:1(9Z)/24:0); CL(12:0/18:1(11Z)/18:1(9Z)/24:1(11Z)); CL(12:0/18:1(11Z)/18:1(9Z)/24:1(9Z)); CL(12:0/18:1(11Z)/20:0/20:0); CL(12:0/18:1(11Z)/20:0/20:1(11Z)); CL(12:0/18:1(11Z)/20:0/20:1(13Z)); CL(12:0/18:1(11Z)/20:0/22:0); CL(12:0/18:1(11Z)/20:0/22:1(11Z)); CL(12:0/18:1(11Z)/20:0/22:1(9Z)); CL(12:0/18:1(11Z)/20:1(11Z)/20:1(11Z)); CL(12:0/18:1(11Z)/20:1(11Z)/20:1(13Z)); CL(12:0/18:1(11Z)/20:1(11Z)/22:0); CL(12:0/18:1(11Z)/20:1(11Z)/22:1(11Z)); CL(12:0/18:1(11Z)/20:1(11Z)/22:1(9Z)); CL(12:0/18:1(11Z)/20:1(13Z)/20:1(11Z)); CL(12:0/18:1(11Z)/20:1(13Z)/20:1(13Z)); CL(12:0/18:1(11Z)/20:1(13Z)/22:0); CL(12:0/18:1(11Z)/20:1(13Z)/22:1(11Z)); CL(12:0/18:1(11Z)/20:1(13Z)/22:1(9Z)); CL(12:0/18:1(9Z)/12:0/18:1(11Z)); CL(12:0/18:1(9Z)/12:0/18:1(9Z)); CL(12:0/18:1(9Z)/18:1(11Z)/18:1(11Z)); CL(12:0/18:1(9Z)/18:1(11Z)/18:1(9Z)); CL(12:0/18:1(9Z)/18:1(11Z)/20:0); CL(12:0/18:1(9Z)/18:1(11Z)/20:1(11Z)); CL(12:0/18:1(9Z)/18:1(11Z)/20:1(13Z)); CL(12:0/18:1(9Z)/18:1(11Z)/22:0); CL(12:0/18:1(9Z)/18:1(11Z)/22:1(11Z)); CL(12:0/18:1(9Z)/18:1(11Z)/22:1(9Z)); CL(12:0/18:1(9Z)/18:1(11Z)/24:0); CL(12:0/18:1(9Z)/18:1(11Z)/24:1(11Z)); CL(12:0/18:1(9Z)/18:1(11Z)/24:1(9Z)); CL(12:0/18:1(9Z)/18:1(9Z)/18:1(11Z)); CL(12:0/18:1(9Z)/18:1(9Z)/18:1(9Z)); CL(12:0/18:1(9Z)/18:1(9Z)/20:0); CL(12:0/18:1(9Z)/18:1(9Z)/20:1(11Z)); CL(12:0/18:1(9Z)/18:1(9Z)/20:1(13Z)); CL(12:0/18:1(9Z)/18:1(9Z)/22:0); CL(12:0/18:1(9Z)/18:1(9Z)/22:1(11Z)); CL(12:0/18:1(9Z)/18:1(9Z)/22:1(9Z)); CL(12:0/18:1(9Z)/18:1(9Z)/24:0); CL(12:0/18:1(9Z)/18:1(9Z)/24:1(11Z)); CL(12:0/18:1(9Z)/18:1(9Z)/24:1(9Z)); CL(12:0/18:1(9Z)/20:0/20:0); CL(12:0/18:1(9Z)/20:0/20:1(11Z)); CL(12:0/18:1(9Z)/20:0/20:1(13Z)); CL(12:0/18:1(9Z)/20:0/22:0); CL(12:0/18:1(9Z)/20:0/22:1(11Z)); CL(12:0/18:1(9Z)/20:0/22:1(9Z)); CL(12:0/18:1(9Z)/20:1(11Z)/20:1(11Z)); CL(12:0/18:1(9Z)/20:1(11Z)/20:1(13Z)); CL(12:0/18:1(9Z)/20:1(11Z)/22:0); CL(12:0/18:1(9Z)/20:1(11Z)/22:1(11Z)); CL(12:0/18:1(9Z)/20:1(11Z)/22:1(9Z)); CL(12:0/18:1(9Z)/20:1(13Z)/20:1(11Z)); CL(12:0/18:1(9Z)/20:1(13Z)/20:1(13Z)); CL(12:0/18:1(9Z)/20:1(13Z)/22:0); CL(12:0/18:1(9Z)/20:1(13Z)/22:1(11Z)); CL(12:0/18:1(9Z)/20:1(13Z)/22:1(9Z)); CL(12:0/20:0/12:0/20:0); CL(12:0/20:0/20:0/20:0); CL(12:0/20:0/20:0/20:1(11Z)); CL(12:0/20:0/20:0/20:1(13Z)); CL(12:0/20:0/20:1(11Z)/20:1(11Z)); CL(12:0/20:0/20:1(11Z)/20:1(13Z)); CL(12:0/20:0/20:1(13Z)/20:1(11Z)); CL(12:0/20:0/20:1(13Z)/20:1(13Z)); CL(12:0/20:1(11Z)/12:0/20:1(11Z)); CL(12:0/20:1(11Z)/12:0/20:1(13Z)); CL(12:0/20:1(11Z)/20:1(11Z)/20:1(11Z)); CL(12:0/20:1(11Z)/20:1(11Z)/20:1(13Z)); CL(12:0/20:1(11Z)/20:1(13Z)/20:1(11Z)); CL(12:0/20:1(11Z)/20:1(13Z)/20:1(13Z)); CL(12:0/20:1(13Z)/12:0/20:1(11Z)); CL(12:0/20:1(13Z)/12:0/20:1(13Z)); CL(12:0/20:1(13Z)/20:1(11Z)/20:1(11Z)); CL(12:0/20:1(13Z)/20:1(11Z)/20:1(13Z)); CL(12:0/20:1(13Z)/20:1(13Z)/20:1(11Z)); CL(12:0/20:1(13Z)/20:1(13Z)/20:1(13Z)); CL(12:0/22:0/12:0/22:0); CL(12:0/22:1(11Z)/12:0/22:1(11Z)); CL(12:0/22:1(11Z)/12:0/22:1(9Z)); CL(12:0/22:1(9Z)/12:0/22:1(11Z)); CL(12:0/22:1(9Z)/12:0/22:1(9Z)); CL(12:0/23:1(11Z)/12:0/23:1(11Z)); CL(12:0/23:1(11Z)/12:0/23:1(9Z)); CL(12:0/23:1(9Z)/12:0/23:1(11Z)); CL(12:0/23:1(9Z)/12:0/23:1(9Z)); CL(12:0/24:0/12:0/24:0); CL(12:0/24:1(11Z)/12:0/24:1(11Z)); CL(12:0/24:1(11Z)/12:0/24:1(9Z)); CL(12:0/24:1(9Z)/12:0/24:1(11Z)); CL(12:0/24:1(9Z)/12:0/24:1(9Z)); CL(14:0/14:0/14:0/16:0); CL(14:0/14:0/14:0/18:0); CL(14:0/14:0/14:0/18:1(11Z)); CL(14:0/14:0/14:0/18:1(9Z)); CL(14:0/14:0/14:0/20:0); CL(14:0/14:0/14:0/20:1(11Z)); CL(14:0/14:0/14:0/20:1(13Z)); CL(14:0/14:0/14:0/22:0); CL(14:0/14:0/14:0/22:1(11Z)); CL(14:0/14:0/14:0/22:1(9Z)); CL(14:0/14:0/14:0/24:0); CL(14:0/14:0/14:0/24:1(11Z)); CL(14:0/14:0/14:0/24:1(9Z)); CL(14:0/14:0/14:0/26:0); CL(14:0/14:0/14:0/26:1(11Z)); CL(14:0/14:0/14:0/26:1(9Z)); CL(14:0/14:0/14:0/28:0); CL(14:0/14:0/14:0/28:1(11Z)); CL(14:0/14:0/14:0/28:1(9Z)); CL(14:0/14:0/14:0/30:0); CL(14:0/14:0/14:1(11Z)/18:0); CL(14:0/14:0/14:1(11Z)/18:1(11Z)); CL(14:0/14:0/14:1(11Z)/18:1(9Z)); CL(14:0/14:0/14:1(11Z)/20:0); CL(14:0/14:0/14:1(11Z)/20:1(11Z)); CL(14:0/14:0/14:1(11Z)/20:1(13Z)); CL(14:0/14:0/14:1(11Z)/22:0); CL(14:0/14:0/14:1(11Z)/22:1(11Z)); CL(14:0/14:0/14:1(11Z)/22:1(9Z)); CL(14:0/14:0/14:1(11Z)/24:0); CL(14:0/14:0/14:1(11Z)/24:1(11Z)); CL(14:0/14:0/14:1(11Z)/24:1(9Z)); CL(14:0/14:0/14:1(11Z)/26:0); CL(14:0/14:0/14:1(11Z)/26:1(11Z)); CL(14:0/14:0/14:1(11Z)/26:1(9Z)); CL(14:0/14:0/14:1(11Z)/28:0); CL(14:0/14:0/14:1(11Z)/28:1(11Z)); CL(14:0/14:0/14:1(11Z)/28:1(9Z)); CL(14:0/14:0/14:1(11Z)/30:0); CL(14:0/14:0/14:1(9Z)/18:0); CL(14:0/14:0/14:1(9Z)/18:1(11Z)); CL(14:0/14:0/14:1(9Z)/18:1(9Z)); CL(14:0/14:0/14:1(9Z)/20:0); CL(14:0/14:0/14:1(9Z)/20:1(11Z)); CL(14:0/14:0/14:1(9Z)/20:1(13Z)); CL(14:0/14:0/14:1(9Z)/22:0); CL(14:0/14:0/14:1(9Z)/22:1(11Z)); CL(14:0/14:0/14:1(9Z)/22:1(9Z)); CL(14:0/14:0/14:1(9Z)/24:0); CL(14:0/14:0/14:1(9Z)/24:1(11Z)); CL(14:0/14:0/14:1(9Z)/24:1(9Z)); CL(14:0/14:0/14:1(9Z)/26:0); CL(14:0/14:0/14:1(9Z)/26:1(11Z)); CL(14:0/14:0/14:1(9Z)/26:1(9Z)); CL(14:0/14:0/14:1(9Z)/28:0); CL(14:0/14:0/14:1(9Z)/28:1(11Z)); CL(14:0/14:0/14:1(9Z)/28:1(9Z)); CL(14:0/14:0/14:1(9Z)/30:0); CL(14:0/14:0/15:0/23:1(11Z)); CL(14:0/14:0/15:0/23:1(9Z)); CL(14:0/14:0/15:0/25:0); CL(14:0/14:0/15:0/25:1(11Z)); CL(14:0/14:0/15:0/25:1(9Z)); CL(14:0/14:0/15:0/27:0); CL(14:0/14:0/15:0/27:1(11Z)); CL(14:0/14:0/15:0/27:1(9Z)); CL(14:0/14:0/15:0/29:0); CL(14:0/14:0/15:1(11Z)/23:1(11Z)); CL(14:0/14:0/15:1(11Z)/23:1(9Z)); CL(14:0/14:0/15:1(11Z)/25:0); CL(14:0/14:0/15:1(11Z)/25:1(11Z)); CL(14:0/14:0/15:1(11Z)/25:1(9Z)); CL(14:0/14:0/15:1(11Z)/27:0); CL(14:0/14:0/15:1(11Z)/27:1(11Z)); CL(14:0/14:0/15:1(11Z)/27:1(9Z)); CL(14:0/14:0/15:1(11Z)/29:0); CL(14:0/14:0/15:1(9Z)/23:1(11Z)); CL(14:0/14:0/15:1(9Z)/23:1(9Z)); CL(14:0/14:0/15:1(9Z)/25:0); CL(14:0/14:0/15:1(9Z)/25:1(11Z)); CL(14:0/14:0/15:1(9Z)/25:1(9Z)); CL(14:0/14:0/15:1(9Z)/27:0); CL(14:0/14:0/15:1(9Z)/27:1(11Z)); CL(14:0/14:0/15:1(9Z)/27:1(9Z)); CL(14:0/14:0/15:1(9Z)/29:0); CL(14:0/14:0/16:0/16:1(11Z)); CL(14:0/14:0/16:0/16:1(9Z)); CL(14:0/14:0/16:0/18:0); CL(14:0/14:0/16:0/18:1(11Z)); CL(14:0/14:0/16:0/18:1(9Z)); CL(14:0/14:0/16:0/20:0); CL(14:0/14:0/16:0/20:1(11Z)); CL(14:0/14:0/16:0/20:1(13Z)); CL(14:0/14:0/16:0/22:0); CL(14:0/14:0/16:0/22:1(11Z)); CL(14:0/14:0/16:0/22:1(9Z)); CL(14:0/14:0/16:0/24:0); CL(14:0/14:0/16:0/24:1(11Z)); CL(14:0/14:0/16:0/24:1(9Z)); CL(14:0/14:0/16:0/26:0); CL(14:0/14:0/16:0/26:1(11Z)); CL(14:0/14:0/16:0/26:1(9Z)); CL(14:0/14:0/16:0/28:0); CL(14:0/14:0/16:0/28:1(11Z)); CL(14:0/14:0/16:0/28:1(9Z)); CL(14:0/14:0/16:1(11Z)/18:0); CL(14:0/14:0/16:1(11Z)/18:1(11Z)); CL(14:0/14:0/16:1(11Z)/18:1(9Z)); CL(14:0/14:0/16:1(11Z)/20:0); CL(14:0/14:0/16:1(11Z)/20:1(11Z)); CL(14:0/14:0/16:1(11Z)/20:1(13Z)); CL(14:0/14:0/16:1(11Z)/22:0); CL(14:0/14:0/16:1(11Z)/22:1(11Z)); CL(14:0/14:0/16:1(11Z)/22:1(9Z)); CL(14:0/14:0/16:1(11Z)/24:0); CL(14:0/14:0/16:1(11Z)/24:1(11Z)); CL(14:0/14:0/16:1(11Z)/24:1(9Z)); CL(14:0/14:0/16:1(11Z)/26:0); CL(14:0/14:0/16:1(11Z)/26:1(11Z)); CL(14:0/14:0/16:1(11Z)/26:1(9Z)); CL(14:0/14:0/16:1(11Z)/28:0); CL(14:0/14:0/16:1(11Z)/28:1(11Z)); CL(14:0/14:0/16:1(11Z)/28:1(9Z)); CL(14:0/14:0/16:1(9Z)/18:0); CL(14:0/14:0/16:1(9Z)/18:1(11Z)); CL(14:0/14:0/16:1(9Z)/18:1(9Z)); CL(14:0/14:0/16:1(9Z)/20:0); CL(14:0/14:0/16:1(9Z)/20:1(11Z)); CL(14:0/14:0/16:1(9Z)/20:1(13Z)); CL(14:0/14:0/16:1(9Z)/22:0); CL(14:0/14:0/16:1(9Z)/22:1(11Z)); CL(14:0/14:0/16:1(9Z)/22:1(9Z)); CL(14:0/14:0/16:1(9Z)/24:0); CL(14:0/14:0/16:1(9Z)/24:1(11Z)); CL(14:0/14:0/16:1(9Z)/24:1(9Z)); CL(14:0/14:0/16:1(9Z)/26:0); CL(14:0/14:0/16:1(9Z)/26:1(11Z)); CL(14:0/14:0/16:1(9Z)/26:1(9Z)); CL(14:0/14:0/16:1(9Z)/28:0); CL(14:0/14:0/16:1(9Z)/28:1(11Z)); CL(14:0/14:0/16:1(9Z)/28:1(9Z)); CL(14:0/14:0/18:0/18:1(11Z)); CL(14:0/14:0/18:0/18:1(9Z)); CL(14:0/14:0/18:0/20:0); CL(14:0/14:0/18:0/20:1(11Z)); CL(14:0/14:0/18:0/20:1(13Z)); CL(14:0/14:0/18:0/22:0); CL(14:0/14:0/18:0/22:1(11Z)); CL(14:0/14:0/18:0/22:1(9Z)); CL(14:0/14:0/18:0/24:0); CL(14:0/14:0/18:0/24:1(11Z)); CL(14:0/14:0/18:0/24:1(9Z)); CL(14:0/14:0/18:0/26:0); CL(14:0/14:0/18:0/26:1(11Z)); CL(14:0/14:0/18:0/26:1(9Z)); CL(14:0/14:0/18:1(11Z)/20:0); CL(14:0/14:0/18:1(11Z)/20:1(11Z)); CL(14:0/14:0/18:1(11Z)/20:1(13Z)); CL(14:0/14:0/18:1(11Z)/22:0); CL(14:0/14:0/18:1(11Z)/22:1(11Z)); CL(14:0/14:0/18:1(11Z)/22:1(9Z)); CL(14:0/14:0/18:1(11Z)/24:0); CL(14:0/14:0/18:1(11Z)/24:1(11Z)); CL(14:0/14:0/18:1(11Z)/24:1(9Z)); CL(14:0/14:0/18:1(11Z)/26:0); CL(14:0/14:0/18:1(11Z)/26:1(11Z)); CL(14:0/14:0/18:1(11Z)/26:1(9Z)); CL(14:0/14:0/18:1(9Z)/20:0); CL(14:0/14:0/18:1(9Z)/20:1(11Z)); CL(14:0/14:0/18:1(9Z)/20:1(13Z)); CL(14:0/14:0/18:1(9Z)/22:0); CL(14:0/14:0/18:1(9Z)/22:1(11Z)); CL(14:0/14:0/18:1(9Z)/22:1(9Z)); CL(14:0/14:0/18:1(9Z)/24:0); CL(14:0/14:0/18:1(9Z)/24:1(11Z)); CL(14:0/14:0/18:1(9Z)/24:1(9Z)); CL(14:0/14:0/18:1(9Z)/26:0); CL(14:0/14:0/18:1(9Z)/26:1(11Z)); CL(14:0/14:0/18:1(9Z)/26:1(9Z)); CL(14:0/14:0/20:0/20:1(11Z)); CL(14:0/14:0/20:0/20:1(13Z)); CL(14:0/14:0/20:0/22:0); CL(14:0/14:0/20:0/22:1(11Z)); CL(14:0/14:0/20:0/22:1(9Z)); CL(14:0/14:0/20:0/24:0); CL(14:0/14:0/20:0/24:1(11Z)); CL(14:0/14:0/20:0/24:1(9Z)); CL(14:0/14:0/20:1(11Z)/22:0); CL(14:0/14:0/20:1(11Z)/22:1(11Z)); CL(14:0/14:0/20:1(11Z)/22:1(9Z)); CL(14:0/14:0/20:1(11Z)/24:0); CL(14:0/14:0/20:1(11Z)/24:1(11Z)); CL(14:0/14:0/20:1(11Z)/24:1(9Z)); CL(14:0/14:0/20:1(13Z)/22:0); CL(14:0/14:0/20:1(13Z)/22:1(11Z)); CL(14:0/14:0/20:1(13Z)/22:1(9Z)); CL(14:0/14:0/20:1(13Z)/24:0); CL(14:0/14:0/20:1(13Z)/24:1(11Z)); CL(14:0/14:0/20:1(13Z)/24:1(9Z)); CL(14:0/14:0/22:0/22:1(11Z)); CL(14:0/14:0/22:0/22:1(9Z)); CL(14:0/14:1(11Z)/14:1(11Z)/18:0); CL(14:0/14:1(11Z)/14:1(11Z)/18:1(11Z)); CL(14:0/14:1(11Z)/14:1(11Z)/18:1(9Z)); CL(14:0/14:1(11Z)/14:1(11Z)/20:0); CL(14:0/14:1(11Z)/14:1(11Z)/20:1(11Z)); CL(14:0/14:1(11Z)/14:1(11Z)/20:1(13Z)); CL(14:0/14:1(11Z)/14:1(11Z)/22:0); CL(14:0/14:1(11Z)/14:1(11Z)/22:1(11Z)); CL(14:0/14:1(11Z)/14:1(11Z)/22:1(9Z)); CL(14:0/14:1(11Z)/14:1(11Z)/24:0); CL(14:0/14:1(11Z)/14:1(11Z)/24:1(11Z)); CL(14:0/14:1(11Z)/14:1(11Z)/24:1(9Z)); CL(14:0/14:1(11Z)/14:1(11Z)/26:0); CL(14:0/14:1(11Z)/14:1(11Z)/26:1(11Z)); CL(14:0/14:1(11Z)/14:1(11Z)/26:1(9Z)); CL(14:0/14:1(11Z)/14:1(11Z)/28:0); CL(14:0/14:1(11Z)/14:1(11Z)/28:1(11Z)); CL(14:0/14:1(11Z)/14:1(11Z)/28:1(9Z)); CL(14:0/14:1(11Z)/14:1(11Z)/30:0); CL(14:0/14:1(11Z)/14:1(9Z)/18:0); CL(14:0/14:1(11Z)/14:1(9Z)/18:1(11Z)); CL(14:0/14:1(11Z)/14:1(9Z)/18:1(9Z)); CL(14:0/14:1(11Z)/14:1(9Z)/20:0); CL(14:0/14:1(11Z)/14:1(9Z)/20:1(11Z)); CL(14:0/14:1(11Z)/14:1(9Z)/20:1(13Z)); CL(14:0/14:1(11Z)/14:1(9Z)/22:0); CL(14:0/14:1(11Z)/14:1(9Z)/22:1(11Z)); CL(14:0/14:1(11Z)/14:1(9Z)/22:1(9Z)); CL(14:0/14:1(11Z)/14:1(9Z)/24:0); CL(14:0/14:1(11Z)/14:1(9Z)/24:1(11Z)); CL(14:0/14:1(11Z)/14:1(9Z)/24:1(9Z)); CL(14:0/14:1(11Z)/14:1(9Z)/26:0); CL(14:0/14:1(11Z)/14:1(9Z)/26:1(11Z)); CL(14:0/14:1(11Z)/14:1(9Z)/26:1(9Z)); CL(14:0/14:1(11Z)/14:1(9Z)/28:0); CL(14:0/14:1(11Z)/14:1(9Z)/28:1(11Z)); CL(14:0/14:1(11Z)/14:1(9Z)/28:1(9Z)); CL(14:0/14:1(11Z)/14:1(9Z)/30:0); CL(14:0/14:1(11Z)/15:0/23:1(11Z)); CL(14:0/14:1(11Z)/15:0/23:1(9Z)); CL(14:0/14:1(11Z)/15:0/25:0); CL(14:0/14:1(11Z)/15:0/25:1(11Z)); CL(14:0/14:1(11Z)/15:0/25:1(9Z)); CL(14:0/14:1(11Z)/15:0/27:0); CL(14:0/14:1(11Z)/15:0/27:1(11Z)); CL(14:0/14:1(11Z)/15:0/27:1(9Z)); CL(14:0/14:1(11Z)/15:0/29:0); CL(14:0/14:1(11Z)/15:1(11Z)/23:1(11Z)); CL(14:0/14:1(11Z)/15:1(11Z)/23:1(9Z)); CL(14:0/14:1(11Z)/15:1(11Z)/25:0); CL(14:0/14:1(11Z)/15:1(11Z)/25:1(11Z)); CL(14:0/14:1(11Z)/15:1(11Z)/25:1(9Z)); CL(14:0/14:1(11Z)/15:1(11Z)/27:0); CL(14:0/14:1(11Z)/15:1(11Z)/27:1(11Z)); CL(14:0/14:1(11Z)/15:1(11Z)/27:1(9Z)); CL(14:0/14:1(11Z)/15:1(11Z)/29:0); CL(14:0/14:1(11Z)/15:1(9Z)/23:1(11Z)); CL(14:0/14:1(11Z)/15:1(9Z)/23:1(9Z)); CL(14:0/14:1(11Z)/15:1(9Z)/25:0); CL(14:0/14:1(11Z)/15:1(9Z)/25:1(11Z)); CL(14:0/14:1(11Z)/15:1(9Z)/25:1(9Z)); CL(14:0/14:1(11Z)/15:1(9Z)/27:0); CL(14:0/14:1(11Z)/15:1(9Z)/27:1(11Z)); CL(14:0/14:1(11Z)/15:1(9Z)/27:1(9Z)); CL(14:0/14:1(11Z)/15:1(9Z)/29:0); CL(14:0/14:1(11Z)/16:0/16:0); CL(14:0/14:1(11Z)/16:0/16:1(11Z)); CL(14:0/14:1(11Z)/16:0/16:1(9Z)); CL(14:0/14:1(11Z)/16:0/18:0); CL(14:0/14:1(11Z)/16:0/18:1(11Z)); CL(14:0/14:1(11Z)/16:0/18:1(9Z)); CL(14:0/14:1(11Z)/16:0/20:0); CL(14:0/14:1(11Z)/16:0/20:1(11Z)); CL(14:0/14:1(11Z)/16:0/20:1(13Z)); CL(14:0/14:1(11Z)/16:0/22:0); CL(14:0/14:1(11Z)/16:0/22:1(11Z)); CL(14:0/14:1(11Z)/16:0/22:1(9Z)); CL(14:0/14:1(11Z)/16:0/24:0); CL(14:0/14:1(11Z)/16:0/24:1(11Z)); CL(14:0/14:1(11Z)/16:0/24:1(9Z)); CL(14:0/14:1(11Z)/16:0/26:0); CL(14:0/14:1(11Z)/16:0/26:1(11Z)); CL(14:0/14:1(11Z)/16:0/26:1(9Z)); CL(14:0/14:1(11Z)/16:0/28:0); CL(14:0/14:1(11Z)/16:0/28:1(11Z)); CL(14:0/14:1(11Z)/16:0/28:1(9Z)); CL(14:0/14:1(11Z)/16:1(11Z)/16:1(11Z)); CL(14:0/14:1(11Z)/16:1(11Z)/16:1(9Z)); CL(14:0/14:1(11Z)/16:1(11Z)/18:0); CL(14:0/14:1(11Z)/16:1(11Z)/18:1(11Z)); CL(14:0/14:1(11Z)/16:1(11Z)/18:1(9Z)); CL(14:0/14:1(11Z)/16:1(11Z)/20:0); CL(14:0/14:1(11Z)/16:1(11Z)/20:1(11Z)); CL(14:0/14:1(11Z)/16:1(11Z)/20:1(13Z)); CL(14:0/14:1(11Z)/16:1(11Z)/22:0); CL(14:0/14:1(11Z)/16:1(11Z)/22:1(11Z)); CL(14:0/14:1(11Z)/16:1(11Z)/22:1(9Z)); CL(14:0/14:1(11Z)/16:1(11Z)/24:0); CL(14:0/14:1(11Z)/16:1(11Z)/24:1(11Z)); CL(14:0/14:1(11Z)/16:1(11Z)/24:1(9Z)); CL(14:0/14:1(11Z)/16:1(11Z)/26:0); CL(14:0/14:1(11Z)/16:1(11Z)/26:1(11Z)); CL(14:0/14:1(11Z)/16:1(11Z)/26:1(9Z)); CL(14:0/14:1(11Z)/16:1(11Z)/28:0); CL(14:0/14:1(11Z)/16:1(11Z)/28:1(11Z)); CL(14:0/14:1(11Z)/16:1(11Z)/28:1(9Z)); CL(14:0/14:1(11Z)/16:1(9Z)/16:1(11Z)); CL(14:0/14:1(11Z)/16:1(9Z)/16:1(9Z)); CL(14:0/14:1(11Z)/16:1(9Z)/18:0); CL(14:0/14:1(11Z)/16:1(9Z)/18:1(11Z)); CL(14:0/14:1(11Z)/16:1(9Z)/18:1(9Z)); CL(14:0/14:1(11Z)/16:1(9Z)/20:0); CL(14:0/14:1(11Z)/16:1(9Z)/20:1(11Z)); CL(14:0/14:1(11Z)/16:1(9Z)/20:1(13Z)); CL(14:0/14:1(11Z)/16:1(9Z)/22:0); CL(14:0/14:1(11Z)/16:1(9Z)/22:1(11Z)); CL(14:0/14:1(11Z)/16:1(9Z)/22:1(9Z)); CL(14:0/14:1(11Z)/16:1(9Z)/24:0); CL(14:0/14:1(11Z)/16:1(9Z)/24:1(11Z)); CL(14:0/14:1(11Z)/16:1(9Z)/24:1(9Z)); CL(14:0/14:1(11Z)/16:1(9Z)/26:0); CL(14:0/14:1(11Z)/16:1(9Z)/26:1(11Z)); CL(14:0/14:1(11Z)/16:1(9Z)/26:1(9Z)); CL(14:0/14:1(11Z)/16:1(9Z)/28:0); CL(14:0/14:1(11Z)/16:1(9Z)/28:1(11Z)); CL(14:0/14:1(11Z)/16:1(9Z)/28:1(9Z)); CL(14:0/14:1(11Z)/18:0/18:0); CL(14:0/14:1(11Z)/18:0/18:1(11Z)); CL(14:0/14:1(11Z)/18:0/18:1(9Z)); CL(14:0/14:1(11Z)/18:0/20:0); CL(14:0/14:1(11Z)/18:0/20:1(11Z)); CL(14:0/14:1(11Z)/18:0/20:1(13Z)); CL(14:0/14:1(11Z)/18:0/22:0); CL(14:0/14:1(11Z)/18:0/22:1(11Z)); CL(14:0/14:1(11Z)/18:0/22:1(9Z)); CL(14:0/14:1(11Z)/18:0/24:0); CL(14:0/14:1(11Z)/18:0/24:1(11Z)); CL(14:0/14:1(11Z)/18:0/24:1(9Z)); CL(14:0/14:1(11Z)/18:0/26:0); CL(14:0/14:1(11Z)/18:0/26:1(11Z)); CL(14:0/14:1(11Z)/18:0/26:1(9Z)); CL(14:0/14:1(11Z)/18:1(11Z)/18:1(11Z)); CL(14:0/14:1(11Z)/18:1(11Z)/18:1(9Z)); CL(14:0/14:1(11Z)/18:1(11Z)/20:0); CL(14:0/14:1(11Z)/18:1(11Z)/20:1(11Z)); CL(14:0/14:1(11Z)/18:1(11Z)/20:1(13Z)); CL(14:0/14:1(11Z)/18:1(11Z)/22:0); CL(14:0/14:1(11Z)/18:1(11Z)/22:1(11Z)); CL(14:0/14:1(11Z)/18:1(11Z)/22:1(9Z)); CL(14:0/14:1(11Z)/18:1(11Z)/24:0); CL(14:0/14:1(11Z)/18:1(11Z)/24:1(11Z)); CL(14:0/14:1(11Z)/18:1(11Z)/24:1(9Z)); CL(14:0/14:1(11Z)/18:1(11Z)/26:0); CL(14:0/14:1(11Z)/18:1(11Z)/26:1(11Z)); CL(14:0/14:1(11Z)/18:1(11Z)/26:1(9Z)); CL(14:0/14:1(11Z)/18:1(9Z)/18:1(11Z)); CL(14:0/14:1(11Z)/18:1(9Z)/18:1(9Z)); CL(14:0/14:1(11Z)/18:1(9Z)/20:0); CL(14:0/14:1(11Z)/18:1(9Z)/20:1(11Z)); CL(14:0/14:1(11Z)/18:1(9Z)/20:1(13Z)); CL(14:0/14:1(11Z)/18:1(9Z)/22:0); CL(14:0/14:1(11Z)/18:1(9Z)/22:1(11Z)); CL(14:0/14:1(11Z)/18:1(9Z)/22:1(9Z)); CL(14:0/14:1(11Z)/18:1(9Z)/24:0); CL(14:0/14:1(11Z)/18:1(9Z)/24:1(11Z)); CL(14:0/14:1(11Z)/18:1(9Z)/24:1(9Z)); CL(14:0/14:1(11Z)/18:1(9Z)/26:0); CL(14:0/14:1(11Z)/18:1(9Z)/26:1(11Z)); CL(14:0/14:1(11Z)/18:1(9Z)/26:1(9Z))